EC 4.1.2.44: 2,3-epoxybenzoyl-CoA dihydrolase

Reaction catalysed:
- 2,3-epoxy-2,3-dihydrobenzoyl-CoA + 2 H2O = (3Z)-6-oxohex-3-enoyl-CoA + formate + H(+)
Other names: benzoyl-CoA-dihydrodiol lyase; dihydrodiol transforming enzyme
Comments:
- The enzyme is involved in the aerobic benzoyl-CoA catabolic pathway of the bacterium Azoarcus evansii.
- The enzyme converts 2,3-epoxy-2,3-dihydrobenzoyl-CoA to its oxepin form prior to the ring-opening and the formation of a dialdehyde intermediate.
- Formerly EC 4.1.2.n1.
Class: Lyases (EC 4.-.-.-) > Carbon-carbon lyases (EC 4.1.-.-) > Aldehyde-lyases (EC 4.1.2.-)
Rhea reactions: 2,3-epoxy-2,3-dihydrobenzoyl-CoA + 2 H2O = (3Z)-6-oxohex-3-enoyl-CoA + formate + H(+) (RHEA:48308)

Swiss-Prot proteins (1 in 1 organisms):
- Aromatoleum evansii (Azoarcus evansii): boxC (Q84HH6)
